Ifosfamide Action Pathway (SMP0000448, PW000249)

Organism: Homo sapiens
Category: Metabolite Pathway / Drug Action

Description:
Ifosfamide is an alkylating agent used in the treatment of certain cancers. Following absorption, ifosfamide is converted into 4-hydroxyifosfamide by a variety of cytochrome P450 isozymes in the liver. 4-Hydroxyifosfamide crosses the plasma membrane of the cancer cell and spontaneuosly forms aldoifosfamide. This is a reversible reaction. Aldoifosfamide can decompose into acrolein and ifosforamide mustard. Ifosforamide mustard is the active alkylating agent and forms alkyl adducts with DNA through an ifosforamide aziridinium intermediate. Alkylation of DNA causes DNA damage and ultimately cell death.

Steps:
1. Ifosfamide + Oxygen + NADPH + Hydrogen Ion => Water + 4-Hydroxyifosfamide + NADP; enzyme: Cytochrome P450 3A4 (CYP3A4), Cytochrome P450 2C9 (CYP2C9), Cytochrome P450 2C8 (CYP2C8), Cytochrome P450 2B6 (CYP2B6), Cytochrome P450 3A5 (CYP3A5), Cytochrome P450 2A6 (CYP2A6); EC 1.14.14.1; in Endoplasmic Reticulum Membrane
2. 4-Hydroxyifosfamide => 4-Ketoifosfamide
3. 4-Hydroxyifosfamide => Aldoifosfamide
4. Transport: Aldoifosfamide => Aldoifosfamide; in Cytoplasm
5. Aldoifosfamide + Water + NAD => Hydrogen Ion + Carboxyifosfamide + NADH; enzyme: Retinal dehydrogenase 1 (ALDH1A1); EC 1.2.1.36; in Cytoplasm
6. Aldoifosfamide => Alcoifosfamide
7. Aldoifosfamide => Acrolein
8. Acrolein + Water + NAD => Hydrogen Ion + Acrylic acid + NADH; enzyme: Retinal dehydrogenase 1 (ALDH1A1), Aldehyde dehydrogenase, dimeric NADP-preferring (ALDH3A1); EC 1.2.1.36; in Cytoplasm
9. Aldoifosfamide => Isophosphamide mustard
10. Isophosphamide mustard => Chloride ion
11. Isophosphamide mustard => Ifosforamide Aziridinium
12. Water + Ifosfamide + Oxygen => Hydrogen peroxide + 2-Dechloroethylifosfamide + Chloroacetaldehyde + 3-Dechloroethylifosfamide; enzyme: Cytochrome P450 3A4 (CYP3A4), Cytochrome P450 3A5 (CYP3A5), Cytochrome P450 2B6 (CYP2B6); in Endoplasmic Reticulum Membrane

Proteins:
Cytochrome P450 3A4 (CYP3A4, P08684); Cytochrome P450 2B6 (CYP2B6, P20813); Cytochrome P450 3A5 (CYP3A5, P20815); Cytochrome P450 2A6 (CYP2A6, P11509); Cytochrome P450 2C8 (CYP2C8, P10632); Aldehyde dehydrogenase, dimeric NADP-preferring (ALDH3A1, P30838); Cytochrome P450 2C9 (CYP2C9, P11712); Retinal dehydrogenase 1 (ALDH1A1, P00352)

Metabolites:
2-Dechloroethylifosfamide; 3-Dechloroethylifosfamide; 4-Hydroxyifosfamide; 4-Ketoifosfamide; Acrolein; Acrylic acid; Alcoifosfamide; Aldoifosfamide; Carboxyifosfamide; Chloride ion; Chloroacetaldehyde; Hydrogen Ion; Hydrogen peroxide; Ifosfamide; Ifosforamide Aziridinium; Isophosphamide mustard; NAD; NADH; NADP; NADPH; Oxygen; Water

References:
PMID 9322882, PMID 11668219, PMID 3500169, PMID 3697070, PMID 2827463, PMID 14702039, PMID 11470993, PMID 15190123, PMID 2573390, PMID 11181494, PMID 3460094, PMID 3267210, PMID 8569713, PMID 7811260, PMID 2732228, PMID 9409631